EC 3.5.1.121: protein N-terminal asparagine amidohydrolase

Class: Hydrolases (EC 3.-.-.-) > Acting on carbon-nitrogen bonds, other than peptide bonds (EC 3.5.-.-) > In linear amides (EC 3.5.1.-)
Reaction catalysed:
- N-terminal L-asparaginyl-[protein] + H2O + H(+) = N-terminal L-aspartyl-[protein] + NH4(+)
Rhea reactions: N-terminal L-asparaginyl-[protein] + H2O + H(+) = N-terminal L-aspartyl-[protein] + NH4(+) (RHEA:50676)
Comments:
- This enzyme participates in the eukaryotic ubiquitin-dependent Arg/N-end rule pathway of protein degradation, promoting the turnover of intracellular proteins that initiate with Met-Asn.
- Following the acetylation and removal of the initiator methionine, the exposed N-terminal asparagine is deaminated, resulting in its conversion to L-aspartate.
- The latter serves as a substrate for EC 2.3.2.8 making the protein susceptible to arginylation, polyubiquitination and degradation as specified by the N-end rule.

Swiss-Prot proteins (4 in 4 organisms):
- Arabidopsis thaliana (Mouse-ear cress): NTAN1 (O64876)
- Homo sapiens (Human): NTAN1 (Q96AB6)
- Mus musculus (Mouse): Ntan1 (Q64311)
- Sus scrofa (Pig): NTAN1 (Q28955)
